Organism: Shewanella sediminis (strain HAW-EB3)

Member: 2-succinyl-5-enolpyruvyl-6-hydroxy-3-cyclohexene-1-carboxylate synthase, gene menD (Ssed_0226), UniProt A8FPR6, EC 2.2.1.9
  isochorismate + 2-oxoglutarate + H(+) = 5-enolpyruvoyl-6-hydroxy-2-succinyl-cyclohex-3-ene-1-carboxylate + CO2 [RHEA:25593]
  Cofactors: Mg(2+), Mn(2+), thiamine diphosphate
  Evidence for the pathway: by sequence model

Sub-pathway: menaquinol from 1,4-dihydroxy-2-naphthoate
Step 2 of 2: Ubiquinone/menaquinone biosynthesis C-methyltransferase UbiE, gene ubiE (Ssed_4096), UniProt A8G0S7, EC 2.1.1.163, 2.1.1.201
  a 2-demethylmenaquinol + S-adenosyl-L-methionine = a menaquinol + S-adenosyl-L-homocysteine + H(+) [RHEA:42640]
  a 2-methoxy-6-(all-trans-polyprenyl)benzene-1,4-diol + S-adenosyl-L-methionine = a 5-methoxy-2-methyl-3-(all-trans-polyprenyl)benzene-1,4-diol + S-adenosyl-L-homocysteine + H(+) [RHEA:28286]
  Evidence for the pathway: by sequence model

Pathway: menaquinone biosynthesis (quinol/quinone metabolism) in Shewanella sediminis (strain HAW-EB3).
